Pathway figure: Inhibition of the NOTCH pathway by NUMB
Paper: NUMB inhibition of NOTCH signalling as a therapeutic target in prostate cancer. Angela N. Flores, et al. Nat Rev Urol. ;11(9):499-507. PMC5240474, F2
Automatic matches of the figure's words to Homo sapiens gene names (unchecked): JAG1, JAG2, ADAM10, ADAM17, EPS15, NOTCH4, NOTCH2, NOTCH1, NOTCH3, CDK8, HEY1, RBPJ, NUMB
Automatic matches of the figure's words to Mus musculus gene names (unchecked): Jag1, Jag2, Adam10, Adam17, Eps15, Notch4, Notch2, Notch1, Notch3, Cdk8, Hey1, Rbpj, Numb

Caption: Inhibition of the NOTCH pathway by NUMB. NUMB interacts with AP-2 and Eps15 to disrupt endocytosis of Notch ligands and receptors (1). The binding of ligands (Delta, Jagged [JAG]) to Notch transmembrane receptors 1–4 triggers a series of proteolytic cleavages by ADAM family proteins (ADAM 10, ADAM 17) and a γ–secretase complex that lead to the release of the Notch intracellular domain (NICD) (2). The NICD is translocated into the nucleus, interacts with the recombining binding protein suppressor of hairless (RBPJ) transcription factor and the transcriptional activator protein Mastermind to regulate target genes such as Hes-1 and Hey-1. NUMB might disturb this transcriptional machinery and inhibit Notch-dependent gene expression (3). Phosphorylation of NICD by CDK8 leads to hAgo-dependent proteosomal degradation of NICD (4). NUMB prevents translocation of NCID into the nucleus (5). Strategies under development for the therapeutic inhibition of the NOTCH pathway are indicated in boxes.
